DUMP biosynthesis in Roseiflexus castenholzii (strain DSM 13941 / HLO8)

Class: Pyrimidine metabolism

Sub-pathway: dUMP from dCTP (dUTP route)
Step 1 of 2: dCTP deaminase, gene dcd (Rcas_0432), UniProt A7NGH6, EC 3.5.4.13
  dCTP + H2O + H(+) = dUTP + NH4(+) [RHEA:22680]
  Evidence for the pathway: by sequence model
